# References for The Reactive Oxygen Species Modulator 1 (Romo1) Family (TC 1.A.111)

Lee, G.Y., D.G. You, H.R. Lee, S.W. Hwang, C.J. Lee, and Y. Do Yoo. (2018). Romo1 is a mitochondrial nonselective cation channel with viroporin-like characteristics. J. Cell Biol. [Epub: Ahead of Print]
You, D.G., H.R. Lee, H.K. Kim, G.Y. Lee, and Y.D. Yoo. (2021). A Novel Peptide Derived from the Transmembrane Domain of Romo1 Is a Promising Candidate for Sepsis Treatment and Multidrug-Resistant Bacteria. Int J Mol Sci 22:.
Zhao, J., T. Liu, S.B. Jin, N. Tomilin, J. Castro, O. Shupliakov, U. Lendahl, and M. Nistér. (2009). The novel conserved mitochondrial inner-membrane protein MTGM regulates mitochondrial morphology and cell proliferation. J Cell Sci 122: 2252-2262.